Peptidoglycan biosynthesis in Synechococcus sp. (strain WH7803)

Class: Cell wall biogenesis

Member: D-alanine--D-alanine ligase, gene ddl (SynWH7803_1756), UniProt A5GML7, EC 6.3.2.4
  2 D-alanine + ATP = D-alanyl-D-alanine + ADP + phosphate + H(+) [RHEA:11224]
  Cofactors: Mg(2+), Mn(2+)
  Location: Cytoplasm
  Evidence for the pathway: by sequence model
Member: Phospho-N-acetylmuramoyl-pentapeptide-transferase, gene mraY (SynWH7803_2522), UniProt A5GPT3, EC 2.7.8.13
  UDP-N-acetyl-alpha-D-muramoyl-L-alanyl-gamma-D-glutamyl-meso-2,6-diaminopimeloyl-D-alanyl-D-alanine + di-trans,octa-cis-undecaprenyl phosphate = di-trans,octa-cis-undecaprenyl diphospho-N-acetyl-alpha-D-muramoyl-L-alanyl-D-glutamyl-meso-2,6-diaminopimeloyl-D-alanyl-D-alanine + UMP [RHEA:28386]
  Cofactors: Mg(2+)
  Location: Cell inner membrane; Multi-pass membrane protein
  Evidence for the pathway: by sequence model
Member: UDP-N-acetylenolpyruvoylglucosamine reductase, gene murB (SynWH7803_0027), UniProt A5GHN8, EC 1.3.1.98
  UDP-N-acetyl-alpha-D-muramate + NADP(+) = UDP-N-acetyl-3-O-(1-carboxyvinyl)-alpha-D-glucosamine + NADPH + H(+) [RHEA:12248]
  Cofactors: FAD
  Location: Cytoplasm
  Evidence for the pathway: by sequence model
Member: UDP-N-acetylmuramate--L-alanine ligase, gene murC (SynWH7803_0028), UniProt A5GHN9, EC 6.3.2.8
  UDP-N-acetyl-alpha-D-muramate + L-alanine + ATP = UDP-N-acetyl-alpha-D-muramoyl-L-alanine + ADP + phosphate + H(+) [RHEA:23372]
  Location: Cytoplasm
  Function: Cell wall formation.
  Evidence for the pathway: by sequence model
Member: UDP-N-acetylmuramoyl-L-alanyl-D-glutamate--2,6-diaminopimelate ligase, gene murE (SynWH7803_0594), UniProt A5GJA5, EC 6.3.2.13
  UDP-N-acetyl-alpha-D-muramoyl-L-alanyl-D-glutamate + meso-2,6-diaminopimelate + ATP = UDP-N-acetyl-alpha-D-muramoyl-L-alanyl-gamma-D-glutamyl-meso-2,6-diaminopimelate + ADP + phosphate + H(+) [RHEA:23676]
  Cofactors: Mg(2+)
  Location: Cytoplasm
  Evidence for the pathway: by sequence model
Member: UDP-N-acetylglucosamine--N-acetylmuramyl-(pentapeptide) pyrophosphoryl-undecaprenol N-acetylglucosamine transferase, gene murG (SynWH7803_2361), UniProt A5GPC2, EC 2.4.1.227
  di-trans,octa-cis-undecaprenyl diphospho-N-acetyl-alpha-D-muramoyl-L-alanyl-D-glutamyl-meso-2,6-diaminopimeloyl-D-alanyl-D-alanine + UDP-N-acetyl-alpha-D-glucosamine = di-trans,octa-cis-undecaprenyl diphospho-[N-acetyl-alpha-D-glucosaminyl-(1->4)]-N-acetyl-alpha-D-muramoyl-L-alanyl-D-glutamyl-meso-2,6-diaminopimeloyl-D-alanyl-D-alanine + UDP + H(+) [RHEA:31227]
  Location: Cell inner membrane; Peripheral membrane protein; Cytoplasmic side
  Function: Cell wall formation. Catalyzes the transfer of a GlcNAc subunit on undecaprenyl-pyrophosphoryl-MurNAc-pentapeptide (lipid intermediate I) to form undecaprenyl-pyrophosphoryl-MurNAc-(pentapeptide)GlcNAc (lipid intermediate II).
  Evidence for the pathway: by sequence model
